beta-defensin 103
KEGG ortholog K23126
Symbol: DEFB103

## Pathways
NOD-like receptor signaling pathway (map04621)
Staphylococcus aureus infection (map05150)

## Functional classification
KEGG Orthology (KO) > Brite Hierarchies > Protein families: signaling and cellular processes > Transporters
Transporters > Other transporters > Pores ion channels

## Genes in model organisms
Homo sapiens (human): 124906744, DEFB103A, DEFB103B
Mus musculus (house mouse): Defb14
Rattus norvegicus (rat): Defb14

## Cross-references
TC: 1.C.85.1.3

## References
Harder J et al. Isolation and characterization of human beta -defensin-3, a novel human inducible peptide antibiotic. J Biol Chem 276:5707-13 (2001) doi:10.1074/jbc.M008557200
